N5-Acetyl-N5-hydroxy-L-ornithine
KEGG compound C23206
Also called: N5-Acetyl-N5-hydroxyornithine

Properties:
  Formula: C7H14N2O4
  Exact mass: 190.0954
  Mol weight: 190.20

Pathways:
  Biosynthesis of various siderophores (map00975)
  Metabolic pathways (map01100)
  Biosynthesis of secondary metabolites (map01110)

Modules:
  Ferricrocin biosynthesis, ornithine => ferricrocin (M01070)

Cross-references:
  PubChem: 530846653
